# C1a-C1b:*-C5a:C1c-C1c
KEGG reaction class RC00284 (atom-type changes at the reaction centre, the different atoms and the matched atoms)

Substrate-product pairs
* L-Alanine / L-Kynurenine
* L-Alanine / L-Formylkynurenine
* L-Alanine / 3-Hydroxy-L-kynurenine
* D-Alanine / 2-Amino-4-oxopentanoic acid
* (S)-3-Hydroxybutanoyl-CoA / 3-Hydroxy-5-oxohexanoyl-CoA

Reactions
* D-Alanine + Acetyl-CoA <=> 2-Amino-4-oxopentanoic acid + CoA (R00399)
* L-Kynurenine + H2O <=> Anthranilate + L-Alanine (R00987)
* 3-Hydroxy-L-kynurenine + H2O <=> 3-Hydroxyanthranilate + L-Alanine (R02668)
* L-Formylkynurenine + H2O <=> Formylanthranilate + L-Alanine (R03936)
* 3-Hydroxy-5-oxohexanoyl-CoA + CoA <=> (S)-3-Hydroxybutanoyl-CoA + Acetyl-CoA (R07833)

Pathways
* Aminobenzoate degradation (rn00627)
* Microbial metabolism in diverse environments (rn01120)

Orthologs
* kynureninase [EC:3.7.1.3] (K01556)
